Curated chemical-gene interactions, Comparative Toxicogenomics Database
Organism: Rattus norvegicus

The compound affects the methylation of gene:
- Aadat, Aasdh, Aass, Aatf, Abat, Abca1, Abca12, Abca13, Abca17, Abca4, Abca5, Abcb1b, Abcb5, Abcc4, Abcc6, Abcd3, Abcg1, Abcg3l3, Abhd2, Abi3bp, Abl2, Ablim1, Ablim2, Ablim3, Abo2, Abr, Abtb3, Acaca, Acadsb, Acap2, Acat2, Acbd3, Acbd6, Ace2, Acer3, Acot12, Acot7, Acot9, Acox3, Acoxl, Acss3, Actl9b, Actn1, Actrt2, Acvr1, Acyp2, Adam10, Adam11, Adam12, Adam22, Adam32, Adam34, Adam5, Adamts14, Adamts16, Adamts17, Adamts2, Adamts6, Adamtsl1, Adamtsl3, Adar, Adarb1, Adarb2, Adck1, Adcy1, Adcy2, Adcy3, Adcy8, Adcyap1r1, Add3, Adgb, Adgra3, Adgrb2, Adgrb3, Adgre1, Adgre4, Adgrf4, Adgrf5, Adgrg6, Adgrg7, Adgrl1, Adgrl3, Adgrl4, Adgrv1, Adh6a, Adk, Adnp2, Adora1, Adtrp, Aebp2, Afap1l1, Afap1l2, Afdn, Aff1, Aff2, Aff3, Afg3l1, Afm, Agap1, Agbl1, Agbl4, Agk, Agmo, Agpat4, Agr3, Agtpbp1, Agtr1a, Ahcy, Ahcyl2, Ahdc1, Ahnak, Aim2, Ajap1, Ak3, Ak8, Ak9, Akap1, Akap14, Akap6, Akap9, Akip1, Akr1c3, Akr1c8, Akt3, Alcam, Aldh18a1, Aldh1a2, Aldh3a1, Aldh3a2, Alg6, Alg9, Alkbh8, Alpk1, Alpk2, Alpl, Als2, Alx4, Ambra1, Amfr, Ampd2, Amph, Amy2-ps2, Angpt1, Angpt4, Ank2, Ank3, Ankdd1b, Ankef1, Ankfy1, Ankh (PMID 35440735)
- Ankrd11, Ankrd12, Ankrd26, Ankrd29, Ankrd31, Ankrd44, Ankrd50, Anks1a, Anks1b, Anks6, Anln, Anlnl1, Ano1, Ano3, Ano6, Antxr1, Aoah, Ap1b1, Ap1s3, Ap3b1, Ap3s2, Ap5b1, Apba1, Apba2, Apbh, Apcdd1l, Apip, Aplf, Apob, App, Appl2, Aqp7, Aqp9, Arap1, Arap2, Areg, Arel1, Arfgef2, Arfgef3, Arhgap10, Arhgap12, Arhgap15, Arhgap19, Arhgap20, Arhgap22, Arhgap24, Arhgap28, Arhgap31, Arhgap32, Arhgap40, Arhgap44, Arhgap6, Arhgef10l, Arhgef12, Arhgef19, Arhgef3, Arhgef38, Arhgef4, Arhgef6, Arhgef7, Arhgef9, Arid1b, Arid2, Arid3b, Arid4b, Arid5a, Arih1, Arl14epl, Arl15, Armc1, Armc2, Armc8, Armc9, Armcx4, Arnt2, Arpc5l-ps1, Arsb, Arsk, Arvcf, Arxes2, As3mt, Asap1, Asap2, Asap3, Asb13, Asb4, Asb5, Asb7, Ascc1, Ascc3, Asic2, Asic5, Asip, Asph, Aspm, Asprv1, Ass1, Astn1, Astn2, Atf1, Atf6, Atf7ip, Atg10, Atg7, Atm, Atoh8, Atox1, Atp10a, Atp10b, Atp11a, Atp11c, Atp1a1, Atp1a3, Atp1b4, Atp2b1, Atp2b2, Atp2b3, Atp2b4, Atp6v0a1, Atp7b, Atp8a1, Atp8a2, Atp8b2, Atp8b3, Atp8b4, Atp8b5, Atrnl1, Atrx, Atxn1, Atxn7, Atxn7l1, Aven, Awat1, Axin2, Azin2, B3galnt2, B3galt1, B3gat1, B4galnt3, Bahcc1, Bahd1, Bank1, Banp, Barx2, Bbox1, Bbs9, Bcam, Bcap29, Bcar3, Bcas1 (PMID 35440735)
- Bcas3, Bcdin3d, Bche, Bckdhb, Bcl11a, Bcl11b, Bcl2, Bcl2l1, Bcl2l13, Bcl7b, Bcl9, Bcl9l, Bcorl1, Bcr, Bdh1, Bend7, Bicc1, Bicdl1, Bin1, Bin2a, Birc6, Blk, Blm, Blnk, Bloc1s5, Bmal1, Bmp5, Bmp7, Bmper, Bnip1, Boc, Boll, Bpifb5, Bpifc, Bptf, Brcc3, Brd1, Brd3, Brd4, Brinp1, Brinp2, Brinp3, Brip1, Brpf3, Bsn, Bsph1, Btbd16, Btbd9, Btf3l4, Btrc, Bzw2, Coq8a, Odad2, Potefam1l1, Samtor (PMID 35440735)

The compound results in increased expression of protein:
- Alb, Mpst, Necap1, Rnf141 (PMID 19059321)

The compound results in increased activity of protein:
- Cat, G6pd, Gsr (PMID 23820267)

The compound results in increased expression of mRNA:
- Esr1 (PMID 29248852)
- Nos2 (PMID 20233601)

The compound results in increased expression of:
- Hmox1, Nfe2l2 (PMID 21398409)

The compound results in decreased expression of mRNA:
- Crh (PMID 20233601)

The compound affects the localization of protein:
- Nfe2l2 (PMID 21398409)

The compound affects the expression of protein:
- Tubb2b (PMID 19059321)

Interactions in context:
- [Methylmercury Compounds co-treated with Polychlorinated Biphenyls co-treated with the compound] results in increased expression of ALB protein (PMID 19059321)
- [Environmental Pollutants co-treated with Polychlorinated Biphenyls co-treated with the compound] results in decreased expression of ARAF mRNA (PMID 12655031)
- [Environmental Pollutants co-treated with Polychlorinated Biphenyls co-treated with the compound] results in decreased expression of ATP1A1 mRNA (PMID 12655031)
- [Environmental Pollutants co-treated with Polychlorinated Biphenyls co-treated with the compound] results in decreased expression of ATP6V0C mRNA (PMID 12655031)
- [Environmental Pollutants co-treated with Polychlorinated Biphenyls co-treated with the compound] results in decreased expression of AVPR2 mRNA (PMID 12655031)
- [Environmental Pollutants co-treated with Polychlorinated Biphenyls co-treated with the compound] results in decreased expression of B2M mRNA (PMID 12655031)
- [Environmental Pollutants co-treated with Polychlorinated Biphenyls co-treated with the compound] results in decreased expression of CCND2 mRNA (PMID 12655031)
- [Environmental Pollutants co-treated with Polychlorinated Biphenyls co-treated with the compound] results in decreased expression of CCND3 mRNA (PMID 12655031)
- [Environmental Pollutants co-treated with Polychlorinated Biphenyls co-treated with the compound] results in decreased expression of COX8B mRNA (PMID 12655031)
- [Environmental Pollutants co-treated with Polychlorinated Biphenyls co-treated with the compound] results in decreased expression of CP mRNA (PMID 12655031)
- [Environmental Pollutants co-treated with Polychlorinated Biphenyls co-treated with the compound] results in decreased expression of CPT1A mRNA (PMID 12655031)
- [Environmental Pollutants co-treated with Polychlorinated Biphenyls co-treated with the compound] results in decreased expression of CRK mRNA (PMID 12655031)
- [the compound co-treated with Dichlorodiphenyl Dichloroethylene co-treated with Phthalic Acids] results in decreased expression of CYP11A1 mRNA (PMID 34000504)
- [the compound co-treated with Phthalic Acids co-treated with Androgen Antagonists] results in decreased expression of CYP11A1 mRNA (PMID 29945228)
- [the compound co-treated with Dichlorodiphenyl Dichloroethylene co-treated with Phthalic Acids] results in decreased expression of CYP11B1 mRNA (PMID 34000504)
- [the compound co-treated with Phthalic Acids co-treated with Androgen Antagonists] results in decreased expression of CYP11B1 mRNA (PMID 29945228)
- [the compound co-treated with Dichlorodiphenyl Dichloroethylene co-treated with Phthalic Acids] results in decreased expression of CYP11B2 mRNA (PMID 34000504)
- [the compound co-treated with Phthalic Acids co-treated with Androgen Antagonists] results in decreased expression of CYP11B2 mRNA (PMID 29945228)
- [the compound co-treated with Dichlorodiphenyl Dichloroethylene co-treated with Phthalic Acids] results in decreased expression of CYP17A1 mRNA (PMID 34000504)
- [the compound co-treated with Phthalic Acids co-treated with Androgen Antagonists] results in decreased expression of CYP17A1 mRNA (PMID 29945228)
- [Environmental Pollutants co-treated with Polychlorinated Biphenyls co-treated with the compound] results in decreased expression of CYP2A1 mRNA (PMID 12655031)
- [Environmental Pollutants co-treated with Polychlorinated Biphenyls co-treated with the compound] results in increased expression of CYP2C11 mRNA (PMID 12655031)
- [Environmental Pollutants co-treated with Polychlorinated Biphenyls co-treated with the compound] results in increased expression of CYP4F1 mRNA (PMID 12655031)
- [the compound co-treated with Dichlorodiphenyl Dichloroethylene co-treated with Phthalic Acids] results in decreased expression of DHCR7 mRNA (PMID 34000504)
- [the compound co-treated with Phthalic Acids co-treated with Androgen Antagonists] results in decreased expression of DHCR7 mRNA (PMID 29945228)
- [the compound co-treated with Phthalic Acids co-treated with Androgen Antagonists] results in increased expression of ESR1 mRNA (PMID 29945228)
- the compound inhibits the reaction [Estradiol results in increased expression of ESR1 mRNA] (PMID 29248852)
- [the compound co-treated with Phthalic Acids co-treated with Androgen Antagonists] results in increased expression of ESR2 mRNA (PMID 29945228)
- [Environmental Pollutants co-treated with Polychlorinated Biphenyls co-treated with the compound] results in decreased expression of F2R mRNA (PMID 12655031)
- [Environmental Pollutants co-treated with Polychlorinated Biphenyls co-treated with the compound] results in increased expression of FABP1 mRNA (PMID 12655031)
- [Environmental Pollutants co-treated with Polychlorinated Biphenyls co-treated with the compound] results in decreased expression of FABP2 mRNA (PMID 12655031)
- [Environmental Pollutants co-treated with Polychlorinated Biphenyls co-treated with the compound] results in decreased expression of FBP1 mRNA (PMID 12655031)
- [Environmental Pollutants co-treated with Polychlorinated Biphenyls co-treated with the compound] results in decreased expression of FLT1 mRNA (PMID 12655031)
- [the compound co-treated with Phthalic Acids co-treated with Androgen Antagonists] results in increased expression of GATA4 mRNA (PMID 29945228)
- [Environmental Pollutants co-treated with Polychlorinated Biphenyls co-treated with the compound] results in decreased expression of GHR mRNA (PMID 12655031)
- [Environmental Pollutants co-treated with Polychlorinated Biphenyls co-treated with the compound] results in increased expression of GNA12 mRNA (PMID 12655031)
- [Environmental Pollutants co-treated with Polychlorinated Biphenyls co-treated with the compound] results in decreased expression of GNAS mRNA (PMID 12655031)
- [Environmental Pollutants co-treated with Polychlorinated Biphenyls co-treated with the compound] results in decreased expression of GNB2 mRNA (PMID 12655031)
- [Environmental Pollutants co-treated with Polychlorinated Biphenyls co-treated with the compound] results in decreased expression of GPX3 mRNA (PMID 12655031)
- [Environmental Pollutants co-treated with Polychlorinated Biphenyls co-treated with the compound] results in decreased expression of GSTA4 mRNA (PMID 12655031)
- [Environmental Pollutants co-treated with Polychlorinated Biphenyls co-treated with the compound] results in increased expression of GSTM2 mRNA (PMID 12655031)
- [Environmental Pollutants co-treated with Polychlorinated Biphenyls co-treated with the compound] results in decreased expression of GUCY2C mRNA (PMID 12655031)
- [Environmental Pollutants co-treated with Polychlorinated Biphenyls co-treated with the compound] results in decreased expression of HMGB2 mRNA (PMID 12655031)
- [the compound co-treated with Phthalic Acids co-treated with Androgen Antagonists] results in increased expression of HSD17B3 mRNA (PMID 29945228)
- [the compound co-treated with Phthalic Acids co-treated with Androgen Antagonists] results in decreased expression of HSD3B1 mRNA (PMID 29945228)
- [Environmental Pollutants co-treated with Polychlorinated Biphenyls co-treated with the compound] results in decreased expression of HSD3B5 mRNA (PMID 12655031)
- [Methylmercury Compounds co-treated with Polychlorinated Biphenyls co-treated with the compound] results in decreased expression of HSPD1 protein (PMID 19059321)
- [Environmental Pollutants co-treated with Polychlorinated Biphenyls co-treated with the compound] results in decreased expression of HTR5B mRNA (PMID 12655031)
- [Environmental Pollutants co-treated with Polychlorinated Biphenyls co-treated with the compound] results in increased expression of IGF1 mRNA (PMID 12655031)
- [Environmental Pollutants co-treated with Polychlorinated Biphenyls co-treated with the compound] results in decreased expression of IGF2R mRNA (PMID 12655031)
- [Environmental Pollutants co-treated with Polychlorinated Biphenyls co-treated with the compound] results in decreased expression of IGFBP1 mRNA (PMID 12655031)
- [Environmental Pollutants co-treated with Polychlorinated Biphenyls co-treated with the compound] results in decreased expression of IL6R mRNA (PMID 12655031)
- [the compound co-treated with Dichlorodiphenyl Dichloroethylene co-treated with Phthalic Acids] results in decreased expression of INHA mRNA (PMID 34000504)
- [the compound co-treated with Dichlorodiphenyl Dichloroethylene co-treated with Phthalic Acids] results in decreased expression of INSL3 mRNA (PMID 34000504)
- [the compound co-treated with Phthalic Acids co-treated with Androgen Antagonists] results in decreased expression of INSL3 mRNA (PMID 29945228)
- [Environmental Pollutants co-treated with Polychlorinated Biphenyls co-treated with the compound] results in decreased expression of INSRR mRNA (PMID 12655031)
- [Environmental Pollutants co-treated with Polychlorinated Biphenyls co-treated with the compound] results in decreased expression of KCNJ11 mRNA (PMID 12655031)
- [Environmental Pollutants co-treated with Polychlorinated Biphenyls co-treated with the compound] results in decreased expression of KCNJ9 mRNA (PMID 12655031)
- [Environmental Pollutants co-treated with Polychlorinated Biphenyls co-treated with the compound] results in decreased expression of KLKB1 mRNA (PMID 12655031)
- [Environmental Pollutants co-treated with Polychlorinated Biphenyls co-treated with the compound] results in decreased expression of LCAT mRNA (PMID 12655031)
- [the compound co-treated with Dichlorodiphenyl Dichloroethylene co-treated with Phthalic Acids] results in decreased expression of LHCGR mRNA (PMID 34000504)
- [the compound co-treated with Phthalic Acids co-treated with Androgen Antagonists] results in increased expression of LHX1 mRNA (PMID 29945228)
- [Environmental Pollutants co-treated with Polychlorinated Biphenyls co-treated with the compound] results in increased expression of MAG mRNA (PMID 12655031)
- [Environmental Pollutants co-treated with Polychlorinated Biphenyls co-treated with the compound] results in decreased expression of MAPK14 mRNA (PMID 12655031)
- [Environmental Pollutants co-treated with Polychlorinated Biphenyls co-treated with the compound] results in decreased expression of MBP mRNA (PMID 12655031)
- [Environmental Pollutants co-treated with Polychlorinated Biphenyls co-treated with the compound] results in decreased expression of MEOX2 mRNA (PMID 12655031)
- [Environmental Pollutants co-treated with Polychlorinated Biphenyls co-treated with the compound] results in decreased expression of MET mRNA (PMID 12655031)
- [Methylmercury Compounds co-treated with Polychlorinated Biphenyls co-treated with the compound] results in decreased expression of NECAP1 protein (PMID 19059321)
- [the compound co-treated with Dichlorodiphenyl Dichloroethylene co-treated with Phthalic Acids] results in decreased expression of NR0B1 mRNA (PMID 34000504)
- [the compound co-treated with Phthalic Acids co-treated with Androgen Antagonists] results in increased expression of NTF3 mRNA (PMID 29945228)
- [Environmental Pollutants co-treated with Polychlorinated Biphenyls co-treated with the compound] results in decreased expression of PHB1 mRNA (PMID 12655031)
- [Environmental Pollutants co-treated with Polychlorinated Biphenyls co-treated with the compound] results in decreased expression of PLA2G5 mRNA (PMID 12655031)
- [Environmental Pollutants co-treated with Polychlorinated Biphenyls co-treated with the compound] results in decreased expression of POR mRNA (PMID 12655031)
- [the compound co-treated with Phthalic Acids co-treated with Androgen Antagonists] results in increased expression of PPARD mRNA (PMID 29945228)
- [Environmental Pollutants co-treated with Polychlorinated Biphenyls co-treated with the compound] results in decreased expression of PPM1B mRNA (PMID 12655031)
- [Environmental Pollutants co-treated with Polychlorinated Biphenyls co-treated with the compound] results in decreased expression of PRDX2 mRNA (PMID 12655031)
- [Environmental Pollutants co-treated with Polychlorinated Biphenyls co-treated with the compound] results in decreased expression of PSME1 mRNA (PMID 12655031)
- [Environmental Pollutants co-treated with Polychlorinated Biphenyls co-treated with the compound] results in decreased expression of PTP4A1 mRNA (PMID 12655031)
- [Environmental Pollutants co-treated with Polychlorinated Biphenyls co-treated with the compound] results in decreased expression of PTPRF mRNA (PMID 12655031)
- [Environmental Pollutants co-treated with Polychlorinated Biphenyls co-treated with the compound] results in increased expression of PTPRF mRNA (PMID 12655031)
- [Environmental Pollutants co-treated with Polychlorinated Biphenyls co-treated with the compound] results in decreased expression of RAB1A mRNA (PMID 12655031)
- [the compound co-treated with Phthalic Acids co-treated with Androgen Antagonists] results in increased expression of RARA mRNA (PMID 29945228)
- [the compound co-treated with Phthalic Acids co-treated with Androgen Antagonists] results in increased expression of RHOX5 mRNA (PMID 29945228)
- [Environmental Pollutants co-treated with Polychlorinated Biphenyls co-treated with the compound] results in decreased expression of RPS19 mRNA (PMID 12655031)
- [Environmental Pollutants co-treated with Polychlorinated Biphenyls co-treated with the compound] results in decreased expression of RPS3A mRNA (PMID 12655031)
- [the compound co-treated with Dichlorodiphenyl Dichloroethylene co-treated with Phthalic Acids] results in decreased expression of SCARB1 mRNA (PMID 34000504)
- [the compound co-treated with Phthalic Acids co-treated with Androgen Antagonists] results in decreased expression of SCARB1 mRNA (PMID 29945228)
- [the compound co-treated with Phthalic Acids co-treated with Androgen Antagonists] results in increased expression of SFRP2 mRNA (PMID 29945228)
- [Environmental Pollutants co-treated with Polychlorinated Biphenyls co-treated with the compound] results in decreased expression of SLC10A1 mRNA (PMID 12655031)
- [Environmental Pollutants co-treated with Polychlorinated Biphenyls co-treated with the compound] results in decreased expression of SMN1 mRNA (PMID 12655031)
- [Environmental Pollutants co-treated with Polychlorinated Biphenyls co-treated with the compound] results in decreased expression of SOD1 mRNA (PMID 12655031)
- [the compound co-treated with Phthalic Acids co-treated with Androgen Antagonists] results in increased expression of SOX9 mRNA (PMID 29945228)
- [Environmental Pollutants co-treated with Polychlorinated Biphenyls co-treated with the compound] results in decreased expression of SPINK1 mRNA (PMID 12655031)
- [Environmental Pollutants co-treated with Polychlorinated Biphenyls co-treated with the compound] results in increased expression of SPINK1 mRNA (PMID 12655031)
- [the compound co-treated with Phthalic Acids co-treated with Androgen Antagonists] results in increased expression of SRA1 mRNA (PMID 29945228)
- [the compound co-treated with Dichlorodiphenyl Dichloroethylene co-treated with Phthalic Acids] results in decreased expression of STAR mRNA (PMID 34000504)
- [the compound co-treated with Phthalic Acids co-treated with Androgen Antagonists] results in decreased expression of STAR mRNA (PMID 29945228)
- [Environmental Pollutants co-treated with Polychlorinated Biphenyls co-treated with the compound] results in decreased expression of STS mRNA (PMID 12655031)
- [Environmental Pollutants co-treated with Polychlorinated Biphenyls co-treated with the compound] results in decreased expression of TIMP2 mRNA (PMID 12655031)
- [Environmental Pollutants co-treated with Polychlorinated Biphenyls co-treated with the compound] results in increased expression of TIMP2 mRNA (PMID 12655031)
- [Environmental Pollutants co-treated with Polychlorinated Biphenyls co-treated with the compound] results in decreased expression of TNFRSF1A mRNA (PMID 12655031)
- [Environmental Pollutants co-treated with Polychlorinated Biphenyls co-treated with the compound] results in increased expression of TOP2A mRNA (PMID 12655031)
- [Methylmercury Compounds co-treated with Polychlorinated Biphenyls co-treated with the compound] results in increased expression of TSHB protein (PMID 19059321)
- [Methylmercury Compounds co-treated with Polychlorinated Biphenyls co-treated with the compound] results in decreased expression of VDAC2 protein (PMID 19059321)
- [Environmental Pollutants co-treated with Polychlorinated Biphenyls co-treated with the compound] results in decreased expression of YWHAE mRNA (PMID 12655031)

Effects on cell and tissue processes:
- 6-hydroxy-2,5,7,8-tetramethylchroman-2-carboxylic acid inhibits the reaction [the compound results in increased calcium ion import across plasma membrane], in Sertoli Cells (PMID 23820267)
- Ascorbic Acid inhibits the reaction [the compound results in increased calcium ion import across plasma membrane], in Sertoli Cells (PMID 23820267)
- the compound results in increased calcium ion import across plasma membrane, in Sertoli Cells (PMID 23820267)
- [the compound co-treated with Dichlorodiphenyl Dichloroethylene co-treated with Phthalic Acids] affects epididymis development, in Epididymis (PMID 34000504)
- [the compound co-treated with Dichlorodiphenyl Dichloroethylene co-treated with Phthalic Acids] affects male genitalia development, in Foreskin (PMID 34000504)
- [the compound co-treated with Dichlorodiphenyl Dichloroethylene co-treated with Phthalic Acids] affects male genitalia development, in Seminal Vesicles (PMID 34000504)
- [the compound co-treated with Dichlorodiphenyl Dichloroethylene co-treated with Phthalic Acids] affects male genitalia development, in Epididymis (PMID 34000504)
- [the compound co-treated with Dichlorodiphenyl Dichloroethylene co-treated with Phthalic Acids] affects male genitalia development, in Testis (PMID 34000504)
- [the compound co-treated with Dichlorodiphenyl Dichloroethylene co-treated with Phthalic Acids] affects male genitalia development, in Vas Deferens (PMID 34000504)
- [the compound co-treated with Dichlorodiphenyl Dichloroethylene co-treated with Phthalic Acids] affects male genitalia development, in Prostate (PMID 34000504)
- [the compound co-treated with Dichlorodiphenyl Dichloroethylene co-treated with Phthalic Acids] affects male gonad development, in Testis (PMID 34000504)
- the compound results in increased positive regulation of DNA-binding transcription factor activity, in Pituitary Gland, Cell Line, Tumor (PMID 28973306)
- 6-hydroxy-2,5,7,8-tetramethylchroman-2-carboxylic acid inhibits the reaction [the compound results in increased positive regulation of necrotic cell death], in Sertoli Cells (PMID 23820267)
- Ascorbic Acid inhibits the reaction [the compound results in increased positive regulation of necrotic cell death], in Sertoli Cells (PMID 23820267)
- the compound results in increased positive regulation of necrotic cell death, in Sertoli Cells (PMID 23820267)
- the compound results in increased positive regulation of transcription from RNA polymerase II promoter involved in cellular response to chemical stimulus, in Hepatocytes, Cell Line, Tumor (PMID 26022396)
- 6-hydroxy-2,5,7,8-tetramethylchroman-2-carboxylic acid inhibits the reaction [the compound affects regulation of calcium ion transmembrane transport via high voltage-gated calcium channel], in Sertoli Cells (PMID 23820267)
- Ascorbic Acid inhibits the reaction [the compound affects regulation of calcium ion transmembrane transport via high voltage-gated calcium channel], in Sertoli Cells (PMID 23820267)
- the compound affects regulation of calcium ion transmembrane transport via high voltage-gated calcium channel, in Sertoli Cells (PMID 23820267)
- [Environmental Pollutants co-treated with Polychlorinated Biphenyls co-treated with the compound] affects regulation of gene expression, in Liver (PMID 12655031)
- [the compound co-treated with Phthalic Acids co-treated with Androgen Antagonists] affects regulation of male gonad development, in Gonads (PMID 29945228)
- [the compound co-treated with Dichlorodiphenyl Dichloroethylene co-treated with Phthalic Acids] affects reproductive system development, in Genitalia (PMID 34000504)
- [the compound co-treated with Dichlorodiphenyl Dichloroethylene co-treated with Phthalic Acids] affects spermatogenesis, in Epididymis (PMID 34000504)
- [the compound co-treated with Dichlorodiphenyl Dichloroethylene co-treated with Phthalic Acids] affects testosterone biosynthetic process, in Fetus (PMID 34000504)
- [[the compound co-treated with Dichlorodiphenyl Dichloroethylene co-treated with Phthalic Acids] affects testosterone biosynthetic process] which results in decreased abundance of Testosterone, in Fetus (PMID 34000504)

Compound: Pesticides (MeSH D010575)
